A human gene variant entry

[Variations]
- mutations; OmimVar: 606245

[Networks]
- Epigenetic regulation by Polycomb complexes (nt06523)

[Diseases]
- Imagawa-Matsumoto syndrome (H02522)

This variant is SUZ12 mutation.
KEGG variant 23512v1, Homo sapiens
Type: Loss of function
Gene: SUZ12  polycomb protein SUZ12 isoform 1

[References]
- Imagawa E et al. Novel SUZ12 mutations in Weaver-like syndrome. Clin Genet 94:461-466 (2018) PMID:30019515
